MNXR136923: triacylglycerol lipase

Reaction: generic fatty acid chain of triacylglycerol (MNXM11664) + 1,2-Diacyl-sn-glycerol (MNXM738571) = Triglyceride (MNXM732994) + H2O (WATER)
Not balanced or not checked.
Compounds:
- generic fatty acid chain of triacylglycerol (MNXM11664; seedM:cpd16602)
- 1,2-Diacyl-sn-glycerol (MNXM738571; seedM:cpd11423), C5H6O5*2, charge 0, SMILES [*]C(=O)OCC(CO)OC([*])=O
- Triglyceride (MNXM732994; seedM:cpd11677), C6H5O6*3, charge 0, SMILES [*]C(=O)OCC(COC([*])=O)OC([*])=O
- H2O (WATER; mnx:WATER), H2O, charge 0, SMILES [H]O[H]

The same reaction in each source database:
- ModelSEED rxn12348 (triacylglycerol lipase; TRIACYLGLYCEROL-LIPASE-RXN): H2O + Triglyceride = 1,2-Diacyl-sn-glycerol + generic fatty acid chain of triacylglycerol
